A human signalling or metabolic network element (an asterisk marks a variant)

## Definition
LPA -> LPAR -> GNB/G -> RHOA

## Steps
1. LPA (1-Acyl-sn-glycerol 3-phosphate) activates LPAR (LPAR1, LPAR2, LPAR3, LPAR4, LPAR5).
2. LPAR activates GNB/G (GNB1, GNB2, GNB3, GNB4, GNB5, GNG2, GNG3, GNG4, GNG5, GNG7, GNG8, GNG10, GNG11, GNG12, GNG13, GNGT1, GNGT2).
3. GNB/G activates RHOA.

## Metabolites
- 1-Acyl-sn-glycerol 3-phosphate (C00681)

## Genes
- LPAR1; lysophosphatidic acid receptor 1 (GeneID 1902)
- LPAR2; lysophosphatidic acid receptor 2 (GeneID 9170)
- LPAR3; lysophosphatidic acid receptor 3 (GeneID 23566)
- LPAR4; lysophosphatidic acid receptor 4 (GeneID 2846)
- LPAR5; lysophosphatidic acid receptor 5 (GeneID 57121)
- GNB1; G protein subunit beta 1 (GeneID 2782)
- GNB2; G protein subunit beta 2 (GeneID 2783)
- GNB3; G protein subunit beta 3 (GeneID 2784)
- GNB4; G protein subunit beta 4 (GeneID 59345)
- GNB5; G protein subunit beta 5 (GeneID 10681)
- GNG2; G protein subunit gamma 2 (GeneID 54331)
- GNG3; G protein subunit gamma 3 (GeneID 2785)
- GNG4; G protein subunit gamma 4 (GeneID 2786)
- GNG5; G protein subunit gamma 5 (GeneID 2787)
- GNG7; G protein subunit gamma 7 (GeneID 2788)
- GNG8; G protein subunit gamma 8 (GeneID 94235)
- GNG10; G protein subunit gamma 10 (GeneID 2790)
- GNG11; G protein subunit gamma 11 (GeneID 2791)
- GNG12; G protein subunit gamma 12 (GeneID 55970)
- GNG13; G protein subunit gamma 13 (GeneID 51764)
- GNGT1; G protein subunit gamma transducin 1 (GeneID 2792)
- GNGT2; G protein subunit gamma transducin 2 (GeneID 2793)
- RHOA; ras homolog family member A (GeneID 387)

This network is LPAR-GNB/G-Rho signaling pathway.
KEGG network element N00408, Homo sapiens
Type: Reference

## Network maps
- Human cytomegalovirus (HCMV) (nt06167)

## References
- Niu J et al. G Protein betagamma subunits stimulate p114RhoGEF, a guanine nucleotide exchange factor for RhoA and Rac1: regulation of cell shape and reactive oxygen species production. Circ Res 93:848-56 (2003) PMID:14512443
